# deoxyhypusine hydroxylase (Deoxyhypusine hydroxylase, DOHH, UniProt Q9BU89)

Organism: Homo sapiens
EC: 1.14.99.29

## Function
Catalyzes the hydroxylation of the N(6)-(4-aminobutyl)-L-lysine intermediate to form hypusine, an essential post-translational modification only found in mature eIF-5A factor.

## Reactions catalysed
DEOXYHYPUSINE EUKARYOTIC INITIATION ELONGATION FACTOR 5A1 => HYPUSINE EUKARYOTIC INITIATION ELONGATION FACTOR 5A1
eukaryotic initiation elongation factor 5A1 => HYPUSINE EUKARYOTIC INITIATION ELONGATION FACTOR 5A1
eukaryotic initiation elongation factor 5A1 + Spermidine => HYPUSINE EUKARYOTIC INITIATION ELONGATION FACTOR 5A1